Regulon: SmoR regulon
Species: Sulfitobacter sp. EE-36
Database: RegPrecise 3
Biological process: Sorbitol utilization; Mannitol utilization
Effector: Sorbitol
Regulator family: LacI
Regulator locus tag: EE36_14657
Regulog: SmoR - Rhodobacterales
Regulator type: Transcription factor
Size: 7 genes in 2 operons
Method: comparative genomics reconstruction; positions are relative to the first gene's start codon

Regulated operons:
Operon smoE-smoF-smoG-smoK-mtlK-mtlZ
  Site: AACTAGACGCGCGTAAAATT at -85 (score 5.8)
  smoE (EE36_14652): Various polyols ABC transporter, substrate-binding protein
  smoF (EE36_14647): Various polyols ABC transporter, inner membrane component 1
  smoG (EE36_14642): ABC sorbitol/mannitol transporter, inner membrane component 2
  smoK (EE36_14637): Various polyols ABC transporter, ATP-binding component
  mtlK (EE36_14632): Mannitol dehydrogenase (EC 1.1.1.67)
  mtlZ (EE36_14627): Fructokinase (EC 2.7.1.4)
Operon smoR
  Site: TATTTACCGCGCGACAAGTA at -89 (score 4.3)
  smoR (EE36_14657): Transcriptional regulator for sorbitol and mannitol utilization, LacI family
